N-linked glycosylation pathway
Clinical features of congenital myasthenic syndrome due to mutations in DPAGT1. Sarah Finlayson, et al. J Neurol Neurosurg Psychiatry. 2013 Oct;84(10):1119-1125. PMC6044426, F1

N-linked glycosylation pathway. GFPT1, glutamine-fructose-6-phosphate transaminase 1; DPAGT1, dolichyl-phosphate (UDP-N-acetylglucosamine) N-acetylglucosaminephosphotransferase 1. Cytoplasmic glucose is the initial substrate in the hexosamine biosynthetic pathway which comprises multiple reactions catalysed by different enzymes of which GFPT1 is key. A major product of this pathway is UDP-GlcNAc (or UDP-N-acetylglucosamine), an essential substrate for N-linked protein glycosylation. DPAGT1 catalyses the first committed step of N-linked glycosylation in which phosphorylated UDP-GlcNAc from cytoplasmic UDP-GlcNAc is added to a transmembrane lipid carrier, dolichol phosphate. The core glycan is assembled by successive addition of individual sugar residues (mannose and glucose) with each step catalysed by a different enzyme. During assembly the oligosaccharide is transported across the membrane to the endoplasmic reticulum interior where further sugar residues are added. Once fully assembled, the core glycan is released from dolichol ready to be transferred to an N-linked glycosylation site on nascent protein.

Candidate Homo sapiens genes, from OCR of the figure and alias matching: DPAGT1, GFPT1
